EC 2.6.1.110: dTDP-4-dehydro-2,3,6-trideoxy-D-glucose 4-aminotransferase

Other names: TDP-4-keto-2,3,6-trideoxy-D-glucose 4-aminotransferase
Class: Transferases (EC 2.-.-.-) > Transferring nitrogenous groups (EC 2.6.-.-) > Transaminases (EC 2.6.1.-)
Reaction catalysed:
- dTDP-4-amino-2,3,4,6-tetradeoxy-alpha-D-erythro-hexopyranose + 2-oxoglutarate = dTDP-4-dehydro-2,3,6-trideoxy-alpha-D-hexopyranose + L-glutamate
Rhea reactions: dTDP-4-amino-2,3,4,6-tetradeoxy-alpha-D-erythro-hexopyranose + 2-oxoglutarate = dTDP-4-dehydro-2,3,6-trideoxy-alpha-D-hexopyranose + L-glutamate (RHEA:49144)
Comments:
- The enzyme, isolated from the bacterium Saccharopolyspora spinosa, participates in the biosynthesis of forosamine.
Cofactors recorded on its proteins: pyridoxal 5'-phosphate (1)

Swiss-Prot proteins (1 in 1 organisms):
- Saccharopolyspora spinosa: spnR (Q9ALN9)
